6-pyruvoyl-5,6,7,8-tetrahydropterin + H2O = 6-carboxy-5,6,7,8-tetrahydropterin + acetaldehyde + H(+)
Rhea reaction RHEA:83627

Left side:
- 6-pyruvoyl-5,6,7,8-tetrahydropterin [(R)-dyspropterin]: CHEBI:136564; formula C9H11N5O3, charge 0; SMILES CC(=O)C(=O)[C@H]1CNc2nc(N)[nH]c(=O)c2N1
- H2O [water]: CHEBI:15377; formula H2O, charge 0; SMILES O
Right side:
- 6-carboxy-5,6,7,8-tetrahydropterin [5,6,7,8-tetrahydropterin-6-carboxylate]: CHEBI:61032; formula C7H8N5O3, charge -1; SMILES Nc1nc2c(c(=O)[nH]1)NC(C(=O)[O-])CN2
- acetaldehyde: CHEBI:15343; formula C2H4O, charge 0; SMILES CC=O
- H(+) [hydron]: CHEBI:15378; formula H, charge 1; SMILES [H+]
Reaction SMILES (left to right): [H][C@]1(C(=O)C(C)=O)CNC2=C(N1)C(=O)NC(N)=N2.[H]O[H]>>NC1=NC2=C(NC(C(=O)[O-])CN2)C(=O)N1.[H]C(C)=O.[H+]
Status: approved, chemically balanced.

Enzymes curated in Swiss-Prot (1 proteins, 1 organisms):
- Escherichia coli (strain K12): queD, 6-carboxy-5,6,7,8-tetrahydropterin synthase (P65870; physiological direction left-to-right; experimental; PMID:19231875)

Literature: PMID:19231875
